MNXR126270: reaction in the MetaNetX namespace

Reaction: pyridine N-oxide (MNXM1108425) + H2O (WATER) = pyridine (MNXM1292) + H2O2 (MNXM732620)
Mass and charge balanced.
EC numbers: 1.11.1

The same reaction in each source database:
- Rhea 25872: pyridine + H2O2 = pyridine N-oxide + H2O
- SABIO-RK 11682: H2O2 + Pyridine = H2O + Pyridine N-oxide
